Pathway: molybdopterin biosynthesis
Organism: Thermococcus onnurineus (strain NA1)

Class: Cofactor biosynthesis

Member: Probable cyclic pyranopterin monophosphate synthase, gene moaC (TON_0713), UniProt B6YVC3, EC 4.6.1.17
  (8S)-3',8-cyclo-7,8-dihydroguanosine 5'-triphosphate = cyclic pyranopterin phosphate + diphosphate [RHEA:49580]
  Function: Catalyzes the conversion of (8S)-3',8-cyclo-7,8-dihydroguanosine 5'-triphosphate to cyclic pyranopterin monophosphate (cPMP).
  Evidence for the pathway: by sequence model
